Inorganic Ion  Metabolism in Levilactobacillus brevis
Subsystem of Ankrah2021 - Genome scale metabolic model of Drosophila gut microbe Lactobacillus brevis (BioModels MODEL2002040005), a genome-scale metabolic model of Levilactobacillus brevis. It holds 1 reaction and 3 genes.

1. Arsenate reductase, EC 1.20.4.1
   arsenate + 2 Reduced glutathione → arsenite + Oxidized glutathione + H2O  (cytoplasm)
   Genes: LbDm2_0250 or LbDm2_1697 or LbDm2_2232

Genes: LbDm2_0250, LbDm2_1697, LbDm2_2232